tretazicar
Rattus norvegicus, Comparative Toxicogenomics Database, MeSH C100099

Interactions in context:
- NQO1 protein results in increased reduction of tretazicar (PMID 11361019)
